Possible Homo sapiens genes, matched automatically to the figure's text: TAM

Caption: The effect of γ-PGA on the expression of genes related to auxin synthesis. The maize roots were treated with γ-PGA, and the expression of genes related to auxin synthesis in the roots after treatment for 0 h, 2 h, 6 h, 12 h, 24 h, 48 h, and 96 h. And the maize without treatment was used as the control. Expression levels of these genes were analyzed by real-time RT-PCR, fold changes in transcripts were calculated by 2-ΔΔCt method with ZmTub as an internal control. And the heatmaps of these genes were made using the value of log2 (γ-PGA/control) of the relative expression level
Paper: Poly-γ-glutamic acid promoted maize root development by affecting auxin signaling pathway and the abundance and diversity of rhizosphere microbial community. Haizhen Ma, et al. BMC Plant Biol. 2022;22:521. PMC9647955, F3
Pathway figure: Poly-Gamma-glutamic acid promoted maize root development by affecting auxin signaling pathway and the abundance and diversity of rhizosphere microbial community
